adenylate cyclase ExoY (exoY, PA2191)

Organism: Pseudomonas aeruginosa PAO1
Location: Extracellular
General function: pathogenesis
Specific function: calcium- and calmodulin-responsive adenylate cyclase activity

Gene Ontology:
Component: extracellular region
Function: calcium- and calmodulin-responsive adenylate cyclase activity
Process: pathogenesis